TUBB1P1 (tubulin, beta 1 pseudogene 1)
Signalling relations curated in SPIKE. Organism: Homo sapiens.

- Member of: Tubulin beta (family)